Target: DCTN6
Organism: Homo sapiens
Identifier: O00399
Protein name: Dynactin subunit 6

Regulation collected from pathway and interaction resources:
CDK1 (Cyclin-dependent kinase 1) activates DCTN6 [PhosphoSite, SIGNOR, iPTMnet; PMID 23455152]
CUX1 (Homeobox protein cut-like 1) represses transcription of DCTN6 [Pavlidis2021; PMID 11969263]
CUX1 (Protein CASP) represses transcription of DCTN6 [Pavlidis2021; PMID 11969263]
Phosphorylation at Thr186 by CDK1 [PhosphoSite, SIGNOR; PMID 23455152]

Intercellular roles and location: intracellular